EC 2.4.1.111, coniferyl-alcohol glucosyltransferase (SABIO-RK enzyme)
Other names: UDP-glucose:coniferyl-alcohol 4'-beta-D-glucosyltransferase; uridine diphosphoglucose-coniferyl alcohol glucosyltransferase; UDP-glucose coniferyl alcohol glucosyltransferase
Class: Transferases > Glycosyltransferases > Hexosyltransferases

Reactions measured:
- UDPglucose + Coniferyl alcohol <-> UDP + Coniferin
- UDPglucose + Sinapyl alcohol <-> UDP + Syringin
- UDPglucose + 4-Coumaryl alcohol <-> UDP + 4-Hydroxycinnamyl alcohol 4-D-glucoside
- Coniferaldehyde + UDPglucose <-> UDP + Coniferaldehyde-4-O-beta-D-glucopyranoside
- UDPglucose + Sinapoyl aldehyde <-> UDP + Sinapyl aldehyde-4-O-beta-D-glucopyranoside